Regulon: FruR regulon
Species: Streptococcus thermophilus CNRZ1066
Database: RegPrecise 3
Biological process: Fructose utilization
Effector: Fructose-6-phosphate
Regulator family: DeoR
Regulator locus tag: str0399
Regulog: FruR - Streptococcaceae
Regulator type: Transcription factor
Regulation mode: repressor
Size: 8 genes in 1 operons
Method: comparative genomics reconstruction; positions are relative to the first gene's start codon

Regulated operons:
Operon fruR-fruB-fruA-fruA-fruA-fruA-fruA-fruA
  Site: TGAAATATTTTGATTTTTTT at -92 (score 4.2)
  fruR (str0399): Fructose utilization transcriptional regulator FruR, DeoR family
  fruB (str0400): 1-phosphofructokinase (EC 2.7.1.56)
  fruA (str0401): Fructose-specific PTS, EIIABC component (EC 2.7.1.69)
  fruA (str0402): Fructose-specific PTS, EIIABC component (EC 2.7.1.69)
  fruA (str0403): Fructose-specific PTS, EIIABC component (EC 2.7.1.69)
  fruA (str0404): Fructose-specific PTS, EIIABC component (EC 2.7.1.69)
  fruA (str0405): Fructose-specific PTS, EIIABC component (EC 2.7.1.69)
  fruA (str0407): Fructose-specific PTS, EIIABC component (EC 2.7.1.69)
